Pathway figure: DNA replication restart pathway choice
Paper: Mechanisms of direct replication restart at stressed replisomes. Brooke A. Conti, et al. DNA Repair (Amst). ;95:102947-102947. PMC7669714, F3
Automatic matches of the figure's words to Homo sapiens gene names (unchecked): PRIMPOL, POLDIP2, POLN, REV1, POLK, PRIM1
Automatic matches of the figure's words to Mus musculus gene names (unchecked): Primpol, Poldip2, Poln, Rev1, Polk, Od, Prim1

Caption: When a replication fork encounters replication stress, DNA synthesis can resume through several processes to preserve genome integrity. The manner with which DNA replication resumes may be dependent on the location of the lesion. (1) Re-priming, TLS or TS can bypass lesions on the leading-strand. (1A) The leading-strand can be re-primed with PRIMPOL, which is transcriptionally upregulated in response to replication stress, can be recruited to the replication fork through interaction with RPA, and is stimulated by binding partner, POLDIP2 []. PRIMPOL has been primarily implicated in response to UV [], [] and BPDE [] while its role in response to HU is still unclear [], []. (1B) PCNA mono-ubiquitination on K164 can direct leading-strand restart through the use of TLS polymerases to bypass the lesion [–]. Thus far, only Pol η [],[], Rev1 [] and Pol κ [] have been implicated in acting directly at the replication fork in response to UV and HU. (1C) PCNA poly-ubiquitination on K164 [] and PCNA SUMOylation [] can direct leading-strand restart through fork reversal and TS. Fork reversal is a ubiquitous response to all types of replication-stress inducing agents. However, functional consequences of lack of this response has not been studied for many agents and for some, including MMC, fork reversal is not necessary for cellular survival [] (2) Lesions on the lagging-strand are likely easily bypassed with DNA Polymerase α-primase-dependent re-priming as has been demonstrated in biochemical reconstitution experiments using yeast proteins [].
